Curated chemical-gene interactions, Comparative Toxicogenomics Database
Organism: Rattus norvegicus

Interactions in context:
- GSTT1 protein affects the metabolism of and results in increased activity of the compound (PMID 11511186)
- GSTT1 protein affects the metabolism of the compound (PMID 8625454)

Compound: Hydrocarbons, Halogenated (MeSH D006846)
